ZNF75D (Homo sapiens): relations recorded in Comparative Toxicogenomics Database
Gene-to-gene relations here were derived automatically, often by joining two papers through a shared chemical. They need not mean that one gene acts on the other.

ZNF75D is affected by CGP 52608 [PMID 28238834]; N(alpha)-methyl-L-tryptophan [PMID 31054353]; Resveratrol [PMID 23557933]; aflatoxin B1 [PMID 27153756, 30157460]; all-trans-retinoic acid [PMID 33167477]; benzo[a]pyrene [PMID 22316170, 27901495, 30157460, 32234424]; butanal [PMID 26079696]; cyclosporin A [PMID 27989131]; doxorubicin [PMID 29803840]; geraniol [PMID 27683099]; methylmercury chloride [PMID 28001369]; paracetamol [PMID 26690555]; potassium chromate [PMID 22714537]; sodium arsenite [PMID 34032870]; valproic acid [PMID 29154799].
ZNF75D is in a complex with RORA.